P24-Capsid-Proteins (cpd27772) in ModelSEED biochemistry

Synonyms: a p24 capsid protein

MetaCyc P24-Capsid-Proteins

Formed in:
- SQNYPIVQ-Cleavage-Sites <=> Mature-P17-Matrix + P24-Capsid-Proteins (rxn21434, EC 3.4.23.50)
- H2O + SQNYPIVQ-Cleavage-Sites <=> Mature-P17-Matrix + P24-Capsid-Proteins (rxn41722, EC 3.4.23.50)